# cardiomyopathy-associated protein 5
KEGG ortholog K24480
Symbol: CMYA5

Functional classification:
KEGG Orthology (KO) > Brite Hierarchies > Protein families: signaling and cellular processes > Domain-containing proteins not elsewhere classified
Domain-containing proteins not elsewhere classified > Fibronectin (FN) domain-containing proteins > Fibronectin type III domain-containing proteins

Genes in model organisms:
Homo sapiens (human): CMYA5
Mus musculus (house mouse): Cmya5
Rattus norvegicus (rat): Cmya5
Danio rerio (zebrafish): cmya5

References:
Durham JT et al. Myospryn is a direct transcriptional target for MEF2A that encodes a striated muscle, alpha-actinin-interacting, costamere-localized protein. J Biol Chem 281:6841-9 (2006) PMID:16407236
